SynGO synapse annotation of SEMA3A
GO-CAM causal activity model. Organism: Gallus gallus.
Rationale: 6/11/2017 Pim Prior information: - NRPs are known binders of semaphorins. NRP-1 is necessary for Sema3A-mediated repulsive guidance events (Raper, 2000; Pasterkamp and Kolodkin, 2003; Fujisawa, 2004) (not shown): sNRP-1 blocked the promoting effect of Sema3A on branching formation Fig.3: Exposure to Sema3A increases PSD-95 immunoreactive clusters in cultured cortical neurons, and sNRP-1 (dom.neg.) blocked the promoting effect of Sema3A on PSD-95 cluster formation (overexpression, cortical neurons) Fig.4: Colocalization of clusters of PSD-95 and NRP-1 on spine-like protrusions on dendrites. (overexpression, cortical neurons) Fig.5: Sema3A increases PSD-95- and synapsin I-immunoreactive clusters in cultured cortical neurons (overexpression, cortical neurons). Experimental description: Mouse cortical cultures are used for the staining. Literal From M&M: "Primary cortical culture. Cortical neurons derived from embryonic day 16.5 (E16.5) brains of ICR mice were plated on four-well dishes (Nalgen, Rochester, NY) coated with poly-L-lysine (Sigma) at a density of 4-7x10000 cells per well and grown in Neurobasal medium supplemented with B27 and L-glutamine." 6/11/2017 Pim - Overexpressed Sema3A is of unknown species. Author was contacted ([e-mail address], dd 6/11/2017) for species information. Authors answered: "I am Yukio Sasaki, one of authors entitled "Regulation of dendritic branching and spine maturation by semaphorin3A-Fyn signaling". We used "chick" Sema3A in this paper. Sincerely, Yukio Sasaki"

Annotated activities:
1. activity of SEMA3A [PMID 16540575]
   part of: regulation of synapse organization (occurs in glutamatergic synapse (part of cerebral cortex)) [PMID 16540575]

Gene products: SEMA3A